Pathway figure: MicroRNAs that interfere with RNAi
Paper: MicroRNAs that interfere with RNAi. Katlin B. Massirer, et al. Worm. 2013 Jan 1;2(1):e21835. PMC3670461, F1
Candidate Caenorhabditis elegans genes, from OCR of the figure and alias matching: rde-1, rde-4, dcr-1, drsh-1, ergo-1, rrf-1, eri-1, alg-1, alg-2, csr-1

Caption: Figure 1. Small RNA pathways. MiRNAs are processed from long structured primary transcripts by the Drosha (DRSH-1) complex into precursor miRNAs, which undergo Dicer (DCR-1) processing to produce mature ~22 nt miRNAs. Mature miRNAs use imperfect complementarity to guide Argonaute-containing (ALG-1 or ALG-2) miRISC to inhibit target mRNA expression. In the exo-RNAi pathway, long exogenous dsRNAs are recognized by RDE-4 and cleaved by the Dicer complex into primary exo-siRNAs, which recruit the Argonaute RDE-1 and other RISC factors to bind complementary sequences in target mRNAs. Amplification of primary siRNAs can generate secondary exo-siRNAs by the RNA dependent RNA Polymerase (RdRP) RRF-1, which uses the previously targeted mRNA as a template. The newly synthesized siRNAs contain 5′ triphosphates and form RISC complexes with the Secondary Argonautes (SAGOs) or the Argonaute CSR-1. In the endo-RNAi pathway, endogenous dsRNAs derived from hairpin RNAs or sense-antisense dsRNAs undergo Dicer processing to form some types of primary endo-siRNAs that are bound by Argonautes, such as ERGO-1. Targeted mRNAs serve as templates for the generation of secondary exo-siRNAs by the RdRP RRF-3 and associated factors. In some cases, mRNAs are directly chosen by an unknown mechanism as templates for the synthesis of 26 nt endo-siRNAs by the RRF-3 complex. An additional phase involving RRF-1 results in 22 nt endo-siRNAs. In the germline, 22G-RNAs are produced by RRF-1/EGO-1 activity that is independent of the DCR-1/ERI-1 complex and are incorporated into Worm-specific Argonautes (WAGOs). The exo- and endo-siRNAs typically base-pair perfectly with target sites and can induce mRNA cleavage if they recruit catalytically active Argonaute proteins.
